ADY2 (SGD:S000000603)
Organism: Saccharomyces cerevisiae S288C
Type: Gene Ontology causal activity model

Annotated activities:
- ADY2 has acetate transmembrane transporter activity [mutant phenotype: PMID 14968426]
- ADY2 has ammonium channel activity [mutant phenotype: PMID 12429834]
- ADY2 acts in acetate transport [mutant phenotype: PMID 14968426]
- ADY2 acts in transmembrane transport [mutant phenotype: PMID 14968426]
- ADY2 acts in ammonium transmembrane transport [mutant phenotype: PMID 12429834]
- ADY2 acts in nitrogen utilization [mutant phenotype: PMID 12429834]
Other statements:
- ADY2 (located in mitochondrion) [high throughput direct assay: PMID 16823961]
- ADY2 (located in plasma membrane) [high throughput direct assay: PMID 16622836]